Reaction: D-Glucose 1-phosphate <-> D-Glucose 6-phosphate (SABIO-RK)

Arabidopsis thaliana: phosphoglucomutase (EC 5.4.2.2), PGMP (Q9SCY0). Source: The plastidic phosphoglucomutase from Arabidopsis. A reversible enzyme reaction with an important role in metabolic control (PMID 10759515).
  - D-Glucose 1-phosphate => D-Glucose 6-phosphate; cofactor Glucose 1,6-bisphosphate; rate law Michaelis-Menten; recombinant; pH 7.85; concentration(D-Glucose 1-phosphate) 1.78e-05 to 0.001 M, Km(D-Glucose 1-phosphate) 9.851e-05 ± 4.352e-06 M, concentration(Glucose 1,6-bisphosphate) 0.0001 M, Vmax 7.475e-05 ± 1.108e-06 mol s^-1 g^-1
  - D-Glucose 1-phosphate => D-Glucose 6-phosphate; inhibited by Fructose 1,6-bisphosphate; cofactor Glucose 1,6-bisphosphate; concentration(Fructose 1,6-bisphosphate) 0 to 0.0048 M, concentration(Glucose 1,6-bisphosphate) 0.0001 M, IC50(Fructose 1,6-bisphosphate) 0.0024 M
Escherichia coli: beta-phosphoglucomutase (EC 5.4.2.6), ycjU (P77366). Source: Discovery of a Kojibiose Phosphorylase in Escherichia coli K-12 (PMID 29684280).
  - D-Glucose 6-phosphate => D-Glucose 1-phosphate; activated by alpha-D-Glucose 1,6-bisphosphate; rate law Michaelis-Menten; recombinant; 30 °C; concentration(alpha-D-Glucose 1,6-bisphosphate) 0.0001 M, concentration(D-Glucose 6-phosphate) 0 to 0.01 M, concentration(unknown compound) 1e-07 M, kcat 0.5 ± 0.1 s^-1, kcat/Km(D-Glucose 6-phosphate) 420 ± 10 M^-1 s^-1, Km(D-Glucose 6-phosphate) 0.00119 ± 4e-05 M
Oryctolagus cuniculus: phosphomannomutase (EC 5.4.2.8).
  - D-Glucose 1-phosphate => D-Glucose 6-phosphate; pH 7, 25 °C; concentration(D-Glucose 1,6-bisphosphate) 1e-06 M, Km(D-Glucose 1-phosphate) 2.2e-05 M
Pseudomonas aeruginosa: phosphoglucomutase (EC 5.4.2.2).
  - D-Glucose 1-phosphate => D-Glucose 6-phosphate; rate law Michaelis-Menten; recombinant; pH 7.3; kcat 50 s^-1, Km(D-Glucose 1-phosphate) 2.2e-05 M, kcat/Km(D-Glucose 1-phosphate) 2.267e+06 M^-1 s^-1, concentration(D-Glucose 1-phosphate) 5e-06 to 7.5e-05 M, concentration(Mg2+) 0.005 M, Vmax 0.001 mol s^-1 g^-1, Keq 10
Pseudomonas aeruginosa: phosphoglucomutase (EC 5.4.2.2), algC (P26276). Source: Roles of active site residues in Pseudomonas aeruginosa phosphomannomutase/phosphoglucomutase (PMID 12924943).
  - D-Glucose 1-phosphate => D-Glucose 6-phosphate; activated by D-Glucose 1,6-bisphosphate; rate law Substrate inhibition; recombinant; pH 7.4; Vmax 22 ± 1 s^-1, concentration(D-Glucose 1-phosphate) 1e-06 to 0.0002 M, concentration(D-Glucose 1,6-bisphosphate) 5e-07 M, Vmax/Km(D-Glucose 1-phosphate) 1.8e+06 ± 2e+05 M^-1 s^-1, Ki(D-Glucose 1-phosphate) 0.00011 ± 1e-05 M, Km(D-Glucose 1-phosphate) 1.2e-05 ± 1e-06 M
  - D-Glucose 1-phosphate => D-Glucose 6-phosphate; activated by D-Glucose 1,6-bisphosphate; Km(D-Glucose 1-phosphate) 8e-06 ± 3e-06 M, concentration(D-Glucose 1,6-bisphosphate) 5e-07 M, Vmax 1.3 ± 0.1 s^-1, Vmax/Km(D-Glucose 1-phosphate) 1.5e+05 ± 6e+04 M^-1 s^-1, concentration(D-Glucose 1-phosphate) 1e-06 to 0.0002 M
  - D-Glucose 1-phosphate => D-Glucose 6-phosphate; activated by D-Glucose 1,6-bisphosphate; Vmax/Km(D-Glucose 1-phosphate) 2.1e+06 ± 4e+05 M^-1 s^-1, Vmax 22 ± 2 s^-1, concentration(D-Glucose 1,6-bisphosphate) 5e-07 M, concentration(D-Glucose 1-phosphate) 1e-06 to 0.0002 M, Km(D-Glucose 1-phosphate) 1e-05 ± 2e-06 M, Ki(D-Glucose 1-phosphate) 0.00016 ± 3e-05 M
  - D-Glucose 1-phosphate => D-Glucose 6-phosphate; activated by D-Glucose 1,6-bisphosphate; Vmax/Km(D-Glucose 1-phosphate) 9e+04 ± 4e+04 M^-1 s^-1, concentration(D-Glucose 1,6-bisphosphate) 5e-07 M, Km(D-Glucose 1-phosphate) 1.6e-05 ± 6e-06 M, Vmax 1.4 ± 0.3 s^-1, concentration(D-Glucose 1-phosphate) 1e-06 to 0.0002 M, Ki(D-Glucose 1-phosphate) 0.00017 ± 8e-05 M
  - D-Glucose 1-phosphate => D-Glucose 6-phosphate; activated by D-Glucose 1,6-bisphosphate; Km(D-Glucose 1-phosphate) 8e-06 ± 3e-06 M, concentration(D-Glucose 1,6-bisphosphate) 5e-07 M, Vmax 0.9 ± 0.2 s^-1, Vmax/Km(D-Glucose 1-phosphate) 1.2e+05 ± 5e+04 M^-1 s^-1, concentration(D-Glucose 1-phosphate) 1e-06 to 0.0002 M, Ki(D-Glucose 1-phosphate) 0.00017 ± 8e-05 M
  - D-Glucose 1-phosphate => D-Glucose 6-phosphate; activated by D-Glucose 1,6-bisphosphate; Vmax/Km(D-Glucose 1-phosphate) 9e+05 ± 2e+05 M^-1 s^-1, Km(D-Glucose 1-phosphate) 2.8e-06 ± 7e-07 M, concentration(D-Glucose 1,6-bisphosphate) 5e-07 M, Vmax 2.6 ± 0.1 s^-1, concentration(D-Glucose 1-phosphate) 1e-06 to 0.0002 M
  - D-Glucose 1-phosphate => D-Glucose 6-phosphate; activated by D-Glucose 1,6-bisphosphate; Km(D-Glucose 1-phosphate) 9e-06 ± 2e-06 M, Vmax 1.9 ± 0.1 s^-1, concentration(D-Glucose 1-phosphate) 1e-06 to 0.0002 M, concentration(D-Glucose 1,6-bisphosphate) 5e-07 M, Vmax/Km(D-Glucose 1-phosphate) 2.2e+05 ± 6e+04 M^-1 s^-1
  - D-Glucose 1-phosphate => D-Glucose 6-phosphate; activated by D-Glucose 1,6-bisphosphate; concentration(D-Glucose 1,6-bisphosphate) 5e-07 M, Km(D-Glucose 1-phosphate) 1.3e-06 ± 7e-07 M, Vmax/Km(D-Glucose 1-phosphate) 8e+05 ± 4e+05 M^-1 s^-1, concentration(D-Glucose 1-phosphate) 1e-06 to 0.0002 M, Vmax 1.02 ± 0.01 s^-1
  - D-Glucose 1-phosphate => D-Glucose 6-phosphate; activated by D-Glucose 1,6-bisphosphate; concentration(D-Glucose 1-phosphate) 1e-06 to 0.0002 M, concentration(D-Glucose 1,6-bisphosphate) 5e-07 M, Vmax 1.1 ± 0.1 s^-1, Vmax/Km(D-Glucose 1-phosphate) 4e+05 ± 1e+05 M^-1 s^-1, Km(D-Glucose 1-phosphate) 2.7e-06 ± 8e-07 M
  - D-Glucose 1-phosphate => D-Glucose 6-phosphate; activated by D-Glucose 1,6-bisphosphate; concentration(D-Glucose 1,6-bisphosphate) 5e-07 M, Vmax/Km(D-Glucose 1-phosphate) 2e+06 ± 5e+05 M^-1 s^-1, concentration(D-Glucose 1-phosphate) 1e-06 to 0.0002 M, Ki(D-Glucose 1-phosphate) 0.0005 ± 0.00019 M, Km(D-Glucose 1-phosphate) 1.3e-06 ± 3e-07 M, Vmax 2.6 ± 0.1 s^-1
  - D-Glucose 1-phosphate => D-Glucose 6-phosphate; activated by D-Glucose 1,6-bisphosphate; Vmax 0.22 ± 0.03 s^-1, Ki(D-Glucose 1-phosphate) 0.00028 ± 0.0001 M, Vmax/Km(D-Glucose 1-phosphate) 2.2e+04 ± 6000 M^-1 s^-1, Km(D-Glucose 1-phosphate) 1e-05 ± 2e-06 M, concentration(D-Glucose 1,6-bisphosphate) 5e-07 M, concentration(D-Glucose 1-phosphate) 1e-06 to 0.0002 M
  - D-Glucose 1-phosphate => D-Glucose 6-phosphate; activated by D-Glucose 1,6-bisphosphate; Vmax 1.52 ± 0.08 s^-1, concentration(D-Glucose 1-phosphate) 1e-06 to 0.0002 M, concentration(D-Glucose 1,6-bisphosphate) 5e-07 M, Vmax/Km(D-Glucose 1-phosphate) 4.4e+05 ± 9e+04 M^-1 s^-1, Km(D-Glucose 1-phosphate) 3.4e-06 ± 6e-07 M
  - D-Glucose 1-phosphate => D-Glucose 6-phosphate; activated by D-Glucose 1,6-bisphosphate; concentration(D-Glucose 1,6-bisphosphate) 5e-07 M, Vmax/Km(D-Glucose 1-phosphate) 6e+05 ± 1e+05 M^-1 s^-1, concentration(D-Glucose 1-phosphate) 1e-06 to 0.0002 M, Km(D-Glucose 1-phosphate) 2.4e-06 ± 4e-07 M, Vmax 1.38 ± 0.06 s^-1
  - D-Glucose 1-phosphate => D-Glucose 6-phosphate; activated by D-Glucose 1,6-bisphosphate; concentration(D-Glucose 1-phosphate) 1e-06 to 0.0002 M, Vmax/Km(D-Glucose 1-phosphate) 1.2e+05 ± 5e+04 M^-1 s^-1, concentration(D-Glucose 1,6-bisphosphate) 5e-07 M, Km(D-Glucose 1-phosphate) 5e-06 ± 2e-06 M, Ki(D-Glucose 1-phosphate) 0.00016 ± 1e-05 M, Vmax 0.62 ± 0.07 s^-1
Saccharomyces cerevisiae: phosphoglucomutase (EC 5.4.2.2), PGM1 (P33401). Source: The PGM3 gene encodes the major phosphoribomutase in the yeast Saccharomyces cerevisiae (PMID 23103740).
  - D-Glucose 1-phosphate => D-Glucose 6-phosphate; cofactor Mg2+; recombinant; pH 7.5, 30 °C; Vmax 4e-06 ± 1.5e-06 mol s^-1 g^-1, Km(D-Glucose 1-phosphate) 6e-05 ± 2.1e-06 M, kcat/Km(D-Glucose 1-phosphate) 4200 M^-1 s^-1, concentration(Mg2+) 0.003 M
Saccharomyces cerevisiae: phosphoglucomutase (EC 5.4.2.2), PGM2 (P37012). Source: The PGM3 gene encodes the major phosphoribomutase in the yeast Saccharomyces cerevisiae (PMID 23103740).
  - D-Glucose 1-phosphate => D-Glucose 6-phosphate; cofactor Mg2+; recombinant; pH 7.5, 30 °C; Km(D-Glucose 1-phosphate) 2.6e-05 ± 4e-07 M, concentration(Mg2+) 0.003 M, kcat/Km(D-Glucose 1-phosphate) 1.388e+06 M^-1 s^-1, Vmax 0.0005617 ± 0.000135 mol s^-1 g^-1
Saccharomyces cerevisiae: phosphoglucomutase (EC 5.4.2.2), PRM15 (Q03262). Source: The PGM3 gene encodes the major phosphoribomutase in the yeast Saccharomyces cerevisiae (PMID 23103740).
  - D-Glucose 1-phosphate => D-Glucose 6-phosphate; cofactor Mg2+; recombinant; pH 7.5, 30 °C; kcat/Km(D-Glucose 1-phosphate) 1160 M^-1 s^-1, concentration(Mg2+) 0.003 M, Vmax 1.833e-06 ± 8.333e-07 mol s^-1 g^-1, Km(D-Glucose 1-phosphate) 0.000112 ± 1.9e-06 M
Zea mays: phosphoglucomutase (EC 5.4.2.2). Source: Purification, separation and characterization of phosphoglucomutase and phosphomannomutase from maize leaves (PMID 9818085).
  - D-Glucose 1-phosphate => D-Glucose 6-phosphate; tissue leaf; activated by Glucose 1,6-bisphosphate, Mg2+; rate law Substrate inhibition; pH 7.6, 25 °C; concentration(D-Glucose 1-phosphate) 0 to 0.0004 M, Km(D-Glucose 1-phosphate) 2e-05 M, Ki(D-Glucose 1-phosphate) 0.0033 M, concentration(Glucose 1,6-bisphosphate) 3e-05 M, concentration(Mg2+) 0.001 M
  - D-Glucose 1-phosphate => D-Glucose 6-phosphate; tissue leaf; activated by Mg2+, Glucose 1,6-bisphosphate; rate law Substrate inhibition; pH 7.6, 25 °C; Ki(Glucose 1,6-bisphosphate) 0.00023 M, concentration(Glucose 1,6-bisphosphate) 0 to 3e-05 M, concentration(D-Glucose 1-phosphate) 0.0004 M, Km(Glucose 1,6-bisphosphate) 1.6e-05 M, concentration(Mg2+) 0.001 M